FGL1
Organism: Homo sapiens
Protein name: Fibrinogen-like protein 1

Receptors in cell-cell communication lists:
1. EGFR (Epidermal growth factor receptor): listed by Baccin 2019 (via LIANA), CellTalkDB, Cellinker (via LIANA), EMBRACE (via LIANA), LIANA consensus, LRdb, NicheNet v2, OmniPath ligrecextra, Ramilowski 2015, connectomeDB2020, iTALK; secreted ligand; literature supported; PMID 24768768
2. LAG3 (Lymphocyte activation gene 3 protein): listed by CellPhoneDB v5, ConnectomeDB2025, ICELLNET (via LIANA), ICELLNET v2, LIANA consensus, NicheNet v2, connectomeDB2020; Signaling by Fibroblast growth factor; ligand-receptor; Checkpoint: Lag3; secreted ligand; PMID 30580966